SynGO synapse annotation of Rheb
Organism: Rattus norvegicus
Type: Gene Ontology causal activity model
Rationale: Figure 3: Rheb regulates spine synapse formation. (a) Dendrites of EGFP- and mock- or FLAG-RhebQ64V-expressing hippocampal neurons prepared from WT and Tsc2+/- rats at DIV 19. Neurons were co-immunostained with anti-GFP and vGlut1 antibodies. Scale bar, 10μm. (b, c) Cumulative probability distributions of protrusion width (b) and length (c) in (a). RhebQ64V-expressing WT neurons showed narrower (D = 0.2690, P < 0.001) and longer (D = 0.2391, P < 0.001) dendritic protrusions than mock transfectants (Kolmogorov-Smirnov test). (d) Quantification of the spine synapse densities shown in (a).. Experimental description: Primary culture and transfection of hippocampal neurons from Tsc2+/- and WT littermates (E20) Cultured hippocampal neurons 13/11/2017 PIM - Species of overexpressed protein is not stated in the paper. Authors were contacted ([e-mail address], dd 13/11/2017). Authors responded: "Dear Dr. van Nierop, We are sorry we forgot to describe the species. We used rat rheb cDNA in that paper. Best regards, Kanato" - Rat species was selected based on the species of the overexpressed protein.

Annotated activities:
1. activity of Rheb [cell-based assay, confocal microscopy, over expression analysis: PMID 24889507]
   part of: regulation of postsynapse organization (occurs in glutamatergic synapse (part of hippocampal formation)) [PMID 24889507]

Gene products: Rheb